2-amino-1-methyl-6-phenolimidazo(4,5-b)pyridine-DNA adduct
Rattus norvegicus, Comparative Toxicogenomics Database, MeSH C502239

Interactions in context:
- [2-amino-1-methyl-6-phenylimidazo(4,5-b)pyridine results in increased abundance of 2-amino-1-methyl-6-phenolimidazo(4,5-b)pyridine-DNA adduct] which results in increased mutagenesis of HRAS gene (PMID 12507937)
